CTF18-CTF8-DCC1-RFC3 complex
Homo sapiens, CORUM

Functions: protein binding; nucleus
Cell line: HeLa cells
Purification: coimmunoprecipitation
Reference: PMID 12766176

Subunits (4):
- DSCC1 (DNA replication and sister chromatid cohesion 1): Sister chromatid cohesion protein DCC1
- CHTF8 (chromosome transmission fidelity factor 8): Chromosome transmission fidelity protein 8 homolog
- RFC3 (replication factor C subunit 3): Replication factor C subunit 3
- CHTF18 (chromosome transmission fidelity factor 18): Chromosome transmission fidelity protein 18 homolog
